# resD regulon

Organism: Bacillus subtilis 168
Source: SubtiWiki

two-component response regulator (OmpR family)

Activated targets (47):
Operon S477-ykoP
  - S477 (new_1399409_1400187), 5'UTR of ykoP
  - ykoP (BSU_13360), unknown
Operon nrdI-nrdE-nrdF-ymaB
  - nrdI (BSU_17370), ribonucleoside-diphosphate reductase
  - nrdE (BSU_17380), ribonucleoside-diphosphate reductase (alpha subunit)
  - nrdF (BSU_17390), ribonucleoside-diphosphate reductase (beta subunit)
  - ymaB (BSU_17400), unknown
Operon yclJ-yclK
  - yclJ (BSU_03750), two-component response regulator (OmpR family)
  - yclK (BSU_03760), two-component sensor kinase
- fnr (BSU_37310), transcription regulator (Crp family)
Operon qcrA-qcrB-qcrC
  - qcrA (BSU_22560), menaquinol:cytochrome c oxidoreductase (iron-sulfur subunit)
  - qcrB (BSU_22550), menaquinol:cytochrome c oxidoreductase (cytochrome b subunit)
  - qcrC (BSU_22540), menaquinol:cytochrome c oxidoreductase (cytochrome b/c subunit)
Operon sboA-sboX-albA-albB-albC-albD-albE-albF-albG
  - sboA (BSU_37350), subtilosin A
  - sboX (BSU_37360), bacteriocin-like product
  - albA (BSU_37370), radical S-adenosylmethionine enzyme
  - albB (BSU_37380), unknown
  - albC (BSU_37390), ABC transporter (ATP-binding protein)
  - albD (BSU_37400), ABC transporter (membrane protein)
  - albE (BSU_37410), processing protease
  - albF (BSU_37420), unknown
  - albG (BSU_37430), unknown
Operon ctaB-ctaC-ctaD-ctaE-ctaF-ctaG
  - ctaB (BSU_14880), heme O synthase (major enzyme)
  - ctaC (BSU_14890), cytochrome-c oxidase (subunit II)
  - ctaD (BSU_14900), cytochrome-c oxidase (subunit I)
  - ctaE (BSU_14910), cytochrome-c oxidase (subunit III)
  - ctaF (BSU_14920), cytochrome-c oxidase (subunit IV)
  - ctaG (BSU_14930), unknown
Operon resA-resB-resC-resD-resE
  - resA (BSU_23150), extracytoplasmic thioredoxin
  - resB (BSU_23140), part of the ResB-ResC haem translocase
  - resC (BSU_23130), part of the ResB-ResC haem translocase
  - resD (BSU_23120), two-component response regulator (OmpR family)
  - resE (BSU_23110), two-component sensor kinase
- hmp (BSU_13040), flavohemoglobin
Operon cydA-cydB-cydC-cydD
  - cydA (BSU_38760), cytochrome bd ubiquinol oxidase (subunit I), high affinity terminal oxidase
  - cydB (BSU_38750), cytochrome bd ubiquinol oxidase (subunit II), high affinity terminal oxidase
  - cydC (BSU_38740), ABC transporter  (membrane protein)
  - cydD (BSU_38730), ABC transporter  (ATP-binding protein)
Operon nasB-nasC-nasD-nasE-nasF
  - nasB (BSU_03320), nitrate reductase (electron transfer subunit)
  - nasC (BSU_03310), nitrate reductase (catalytic subunit)
  - nasD (BSU_03300), assimilatory nitrite reductase (subunit)
  - nasE (BSU_03290), assimilatory nitrite reductase (subunit)
  - nasF (BSU_03280), uroporphyrinogen methyltransferase
- ctaA (BSU_14870), heme A synthase
Operon ykuN-ykuO-ykuP
  - ykuN (BSU_14150), flavodoxin
  - ykuO (BSU_14160), unknown
  - ykuP (BSU_14170), flavodoxin
- roxS (BSU_misc_RNA_67), trans-acting regulatory RNA: transcriptional activation

Repressed targets (5):
Operon yjlC-ndh
  - yjlC (BSU_12280), essential subunit of NADH dehydrogenase Ndh-YjlC
  - ndh (BSU_12290), NADH dehydrogenase (Menaquinone 7 & no proton)
- ywcE (BSU_38130), holin
Operon glpF-glpK
  - glpF (BSU_09280), glycerol facilitator
  - glpK (BSU_09290), glycerol kinase

Regulator gene: two-component response regulator (ResD / ResE)
Function: regulation of aerobic and anaerobic respiration
Locus: BSU_23120
